MNXR131004: reaction in the MetaNetX namespace

Reaction: Phenylalanyl-Phenylalanine (MNXM1371315) = L-Phenylalanyl-D-phenylalanine (MNXM168165)
Not balanced or not checked.
EC numbers: 5.1.1

The same reaction in each source database:
- SABIO-RK 12012: L-Phenylalanyl-L-phenylalanine = L-Phenylalanyl-D-phenylalanine
